# murG (UDP-N-acetylglucosamine--N-acetylmuramyl-(pentapeptide) pyrophosphoryl-undecaprenol N-acetylglucosamine transferase, P17443), Escherichia coli K-12

Lipid metabolism enzyme curated in SwissLipids (SLP:000001814). Curated reactions: 1.

1. 1 UDP-N-acetyl-alpha-D-glucosamine + 1 Mur2Ac(oyl-L-Ala-gamma-D-Glu-L-Lys-D-Ala-D-Ala)-diphospho-di-trans,octa-cis-undecaprenol => 1 H+ + 1 UDP + 1 beta-D-GlcNAc-(1->4)-Mur2Ac(oyl-L-Ala-gamma-D-Glu-L-Lys-D-Ala-D-Ala)-diphospho-di-trans,octa-cis-undecaprenol (RHEA:23193)